Clark 1
Homo sapiens, Comparative Toxicogenomics Database, MeSH C098345

Effects on cell and tissue processes:
- Clark 1 results in increased negative regulation of cell population proliferation, in Leukocytes (PMID 8593082)
